S-(3-hydroxypropyl)cysteine N-acetate
Homo sapiens, Comparative Toxicogenomics Database, MeSH C001423

Interactions in context:
- [[Volatile Organic Compounds results in increased abundance of Acrolein] which results in increased abundance of S-(3-hydroxypropyl)cysteine N-acetate] which results in increased expression of ALPL protein (PMID 34668566)

Effects on cell and tissue processes:
- [Acrolein results in increased abundance of S-(3-hydroxypropyl)cysteine N-acetate] which results in decreased blood vessel endothelial cell migration, in Blood Cells (PMID 25099132)
- [Acrolein results in increased abundance of S-(3-hydroxypropyl)cysteine N-acetate] which results in increased platelet activation, in Blood Cells (PMID 25099132)
